UDP-N-acetyl-alpha-D-glucosamine:N-acetyl-beta-D-glucosaminyl-(1->3)-beta-D-galactosyl-(1->4)-N-acetyl-beta-D-glucosaminide 6-beta-N-acetylglucosaminyltransferase (configuration-inverting)
KEGG reaction R12944

## Equation
UDP-N-acetyl-alpha-D-glucosamine + G00399 <=> UDP + G00628

## Compounds
UDP (C00015, C9H14N2O12P2)
UDP-N-acetyl-alpha-D-glucosamine (C00043, C17H27N3O17P2)

## Enzymes
GlcNAc-beta-1,3-Gal beta-1,6-N-acetylglucosaminyltransferase (distally acting) (EC 2.4.1.386)
